Organism: Homo sapiens

Components:
- NAA16 (N-alpha-acetyltransferase 16, NatA auxiliary subunit, UniProt Q6N069)
- NAA11 (N-alpha-acetyltransferase 11, UniProt Q9BSU3)

EC: 2.3.1.255
Rhea reactions: RHEA:50496, RHEA:50500, RHEA:50504, RHEA:50508, RHEA:50512, RHEA:50516
Evidence: physical interaction evidence used in manual assertion (ECO:0000353); intact:EBI-26376317
References: PMID 16638120, PMID 30054468, PMID 19480662

Complex: NatA N-alpha-acetyltransferase complex, NAA11-NAA16 variant
Complex Portal accession: CPX-6274
Also called: NAT2-ARD2 complex

N(alpha)-acetyltransferases responsible for the covalent attachment of an acetyl group (CH3CO) to the free alpha-amino group (NH3+) at the N-terminal end of a polypeptide, one of the most common co-translational modifications. This changes the electrostatic properties of proteins and therefore protein function, stability and localization. NatA co-translationally acetylates N-termini that bear a small amino acid (Ala, Ser, Thr, Cys, and occasionally Val and Gly), which is exposed after methionine cleavage by methionine aminopeptidases.

Gene Ontology: NatA complex (GO:0031415); peptide alpha-N-acetyltransferase activity (GO:0004596); cytoplasm (GO:0005737)